Automatic matches of the figure's words to Homo sapiens gene names (unchecked): LRP5, LRP6, CTNNB1, APC, CDH1, MMP7, MMP2, MMP9, CDH2, RAC1

Caption: Wnt/β-catenin signaling pathway in cell migration. Wnt/β-catenin orchestrates migration via cytoskeletal dynamics (Rac1), EMT and ECM degradation (MMPs). Created with BioRender.com. EMT, epithelial-mesenchymal transition; Rac, Ras-related C3 botulinum toxin substrate; ECM, extracellular matrix; LRP, low-density lipoprotein receptor-related protein; DVL, Dishevelled; TCF, T-cell Factor; LEF, lymphoid enhancer factor; GSK, glycogen synthase kinase; CK, casein kinase; APC, Adenomatous polyposis coli
Paper: Cell migration in diabetic wound healing: Molecular mechanisms and therapeutic strategies (Review). Jielin Song, et al. Int J Mol Med. 2025 Aug;56(2). PMC12180913, F7
Pathway figure: Wnt/Beta-catenin signaling pathway in cell migration
